Caption: Proposed mechanism of red ginger extract (RGE) in acetaminophen (APAP) cell induction. The cytochrome P450 (CYP450) is the gate where APAP enters the human. The human body converts APAP to a toxic substance known as N-acetyl-p-benzoquinone imine (NAPQI) by the P4502E1 enzyme. During a drug overdose, CYP450 enzymes convert more APAP into NAPQI, causing liver impairment by processes such as mitochondrial (MC) damage, oxidative stress, and reactive oxidative stress. The JNK pathway could translocate into mitochondria (MC) and nucleus. In MC, it binds with Sab protein and activates the Cytochrome C (CyC). On the other hand, in nucleus it produces pro-caspase-9 (Casp-9), then it is cleaved into active Casp-9 by CyC from MC. Then Casp-9 activated the Casp-3 resulting in apoptosis. APAP = Acetaminophen, NAPQI = N-acetyl-p-benzoquinone imine, ROS = Reactive oxygen species, IL = Interleukin, LDH = Lactate dehydrogenase
Paper: Hepatoprotective Activity of Red Ginger Extract on Acetaminophen-induced Liver Injury Models in HepG2 Cells. Wahyu Widowati, et al. Ann Afr Med. 2025;24(4). PMC12588419, F9
Pathway figure: Red ginger extract (RGE) in acetaminophen (APAP) cell induction
